Curated lipid reactions of one Arabidopsis thaliana enzyme (SwissLipids):

- 1,2-diacyl-3-O-[α-D-galactosyl-(1→6)-β-D-galactosyl]-sn-glycerol + H2O => a fatty acid + acyl-3-O-[α-D-galactosyl-(1→6)-β-D-galactosyl]-sn-glycerol + H+ [RHEA:48373]

Together, these records describe DGL (Galactolipase DONGLE, chloroplastic, Q9MA46), Arabidopsis thaliana.